Relations of Homo sapiens TIGD3 in Comparative Toxicogenomics Database, through Pathway Commons
This database curates links between chemicals and genes. Its gene-to-gene pairs are inferred by rule, often only because both genes are linked to the same chemical, so the cited papers may not show a direct effect.

TIGD3 is affected by CGP 52608 [PMID 28238834]; Licochalcone B [PMID 33647349]; acrylamide [PMID 32763439]; aflatoxin B1 [PMID 21641981]; cisplatin [PMID 27392435]; copper(II) sulfate [PMID 19549813]; hydrogen peroxide [PMID 20044591]; iron dichloride [PMID 35984750]; leflunomide [PMID 28988120]; niclosamide [PMID 36318118]; rotenone [PMID 29955902]; silicon dioxide [PMID 23806026]; trichostatin A [PMID 24935251].
TIGD3 is in a complex with RORA.